Organism: Rubrivivax gelatinosus (Rhodocyclus gelatinosus) (Rhodopseudomonas gelatinosa)

Member: Anaerobic magnesium-protoporphyrin IX monomethyl ester cyclase, gene bchE, UniProt Q7X2C7, EC 1.21.98.3
  Mg-protoporphyrin IX 13-monomethyl ester + 3 S-adenosyl-L-methionine + H2O = 3,8-divinyl protochlorophyllide a + 3 5'-deoxyadenosine + 3 L-methionine + 4 H(+) [RHEA:49096] PMID:14617630
  Cofactors: [4Fe-4S] cluster, adenosylcob(III)alamin
  Function: Involved in the tetrapyrrole biosynthetic pathways leading to chlorophyll and bacteriochlorophyll (BChl). Catalyzes the anaerobic formation of the isocyclic ring (E-ring) in Mg-protoporphyrin monomethyl ester (MPE) to yield protochlorophyllide a (PChlide a) via a six-electron oxidation and the formation of an oxo group at position C13 using oxygen from a water molecule.
  Evidence for the pathway: curator inference (PMID:14617630)

Pathway: bacteriochlorophyll biosynthesis (light-independent) (porphyrin-containing compound metabolism) in Rubrivivax gelatinosus (Rhodocyclus gelatinosus) (Rhodopseudomonas gelatinosa).
